CellML model: Mitochondrial energetic metabolism: a simplified model of TCA cycle with ATP production

Publication: PMID 19007794

This CellML runs in both OpenCell and COR. In order to recreate the published results the equations will have to be scaled according to equation 27 in the original paper.
ABSTRACT: Mitochondria play a central role in cellular energetic metabolism. The essential parts of this metabolism are the tricarboxylic acid (TCA) cycle, the respiratory chain and the adenosine triphosphate (ATP) synthesis machinery. Here a simplified model of these three metabolic components with a limited set of differential equations is presented. The existence of a steady state is demonstrated and results of numerical simulations are presented. The relevance of a simple model to represent actual in vivo behavior is discussed.
The original paper reference is cited below:
Mitochondrial energetic metabolism: a simplified model of TCA cycle with ATP production, Nazaret C, Heiske M, Thurley K, and Mazat JP, 2009, Journal of Theoretical Biology, 258, 455-464. PubMed ID: 19007794

Component Pyr
  values: Pyr = 0.154 micromolar
  d(Pyr)/dtime = v1 - (v2 + v7)
Component AcCoA
  values: AcCoA = 0.063 micromolar
  d(AcCoA)/dtime = v2 - v3
Component Cit
  values: Cit = 0.44 micromolar
  d(Cit)/dtime = v3 - v4
Component KG
  values: KG = 0.225 micromolar
  d(KG)/dtime = v4 + v6 - v5
Component OAA
  values: OAA = 0.005 micromolar
  d(OAA)/dtime = v5 + v7 - (v3 + v8 + v6)
Component NAD
  values: NAD = 0.856 micromolar
  d(NAD)/dtime = vresp - (v2 + v4 + 2 * v5)
Component ATP
  values: ATP = 3.536 micromolar
  d(ATP)/dtime = vATP + v5 - (vANT + v7)
Component delta_psi
  values: delta_psi = 150 millivolt, C = 6.75e-06 millimolar per millivolt
  d(delta_psi)/dtime = 1 / C * (10 * vresp - (3 * vATP + vleak + vANT))
Component v1
  values: k1 = 38 micromolar per second
  v1 = k1
Component v2
  values: k2 = 152 second order rate constant
  v2 = k2 * Pyr * NAD
Component v3
  values: k3 = 57142 second order rate constant
  v3 = k3 * OAA * AcCoA
Component v4
  values: k4 = 53 second order rate constant
  v4 = k4 * Cit * NAD
Component v5
  values: k5 = 82361 third order rate constant
  v5 = k5 * KG * NAD * (At - ATP)
Component v6
  values: k6 = 0.0032 first order rate constant
  v6 = k6 * (OAA - KG)
Component v7
  values: k7 = 40 second order rate constant
  v7 = k7 * Pyr * ATP
Component v8
  values: k8 = 3.6 first order rate constant
  v8 = k8 * OAA
Component vANT
  values: kANT = 0.1 first order rate constant
  vANT = kANT * ATP
Component vleak
  values: kleak = 0.426 molar per millivolt per second
  vleak = kleak * delta_psi
Component vresp
  values: kresp = 2.5 millimolar per second, K = 2 millimolar, a = 0.1 per millivolt, delta_psi_m = 150 millivolt
  vresp = kresp * (Nt - NAD) / (K + Nt - NAD) * 1 / exp(a * (delta_psi - delta_psi_m))
Component vATP
  values: kATP = 131.9 millimolar per second, b = 4 per micromolar
  vATP = kATP * (2 / (1 + exp(b * (ATP - ATP_crit_delta_psi))) - 1)
Component ATP_crit_delta_psi
  values: R = 8.314 joule per mole kelvin, T = 298 kelvin, F = 96485 coulomb per mole, Kapp = 4.4e-06 per millimolar, Pi = 2.44 millimolar
  ATP_crit_delta_psi = At / (1 + exp((-3) * delta_G_transport / (R * T)) / (Kapp * Pi))
  delta_G_transport = 0.0012 * F * delta_psi
Component model_parameters
  values: At = 4.16 millimolar, Nt = 1.07 millimolar